Pathway figure: Diagnostic test pathway used for testing lysosomal storage disorders in the present cohort
Paper: Development of national biobank for lysosomal storage disorders in India- a step towards advancing research and precision medicine. Jayesh Sheth, et al. Orphanet J Rare Dis. 2026;21(NA). PMC12918591, F1

Caption: Overview of the diagnostic test pathway used for testing lysosomal storage disorders in the present cohort. GAG = glycosaminoglycan, NPD A/B = Niemann-Pick disease A/B, MPS = mucopolysaccharidosis, ML II/III = Mucolipidosis II/III, PCR-RFLP = polymerase chain reaction- restriction fragment length polymorphism, smMIP-NGS = single molecule molecular inversion probe- next generation sequencing
